A glucose bypass metabolism in the strains GL3/pJFfsaAA129S and GL4
Opening a Novel Biosynthetic Pathway to Dihydroxyacetone and Glycerol in Escherichia coli Mutants through Expression of a Gene Variant (fsaAA129S) for Fructose 6-Phosphate Aldolase . Emma Guitart Font, et al. Int J Mol Sci. 2020 Dec;21(24):9625. PMC7767278, F4

Schematic of a glucose bypass metabolism in the strains GL3/pJFfsaAA129S and GL4. DHA, dihydroxyacetone; dhaKLM, genes for dihydroxyacetone kinase; DHAP, dihydroxyacetone phosphate; EIIGlc, glucose transporter; F1,6BP, fructose 1,6-bisphosphate; F6P, fructose 6-phosphate; FRT, FLP recognition target; fsaA, fructose 6-phosphate aldolase gene; G3P, glyceraldehyde 3-phosphate; G6P, glucose 6-phosphate; pfkA, pfkB, phosphofructokinase genes; pgi, phosphoglucose isomerase gene; Ptac, tac promoter; zwf, glucose 6-phosphate dehydrogenase gene.
